Curated chemical-gene interactions, Comparative Toxicogenomics Database
Organism: Homo sapiens

The compound analog results in decreased activity of protein:
- CSK, CSNK1D, LCK, MAPK11, MAPK14 (PMID 12534346)

Interactions in context:
- the compound analog binds to and results in decreased activity of ADORA3 protein (PMID 16033279)
- the compound analog binds to and results in increased activity of ESR1 protein (PMID 19772920)
- the compound analog binds to and results in decreased activity of ESR2 protein (PMID 19772920)
- the compound binds to and results in increased activity of HCAR2 protein (PMID 17588745, 17804224)
- the compound analog binds to and results in increased activity of HCAR3 protein (PMID 19524438)
- the compound analog inhibits the reaction [[Tetradecanoylphorbol Acetate co-treated with Ionomycin] results in increased expression of IL2 mRNA] (PMID 11592964)
- the compound analog inhibits the reaction [[Tetradecanoylphorbol Acetate co-treated with Ionomycin] results in increased secretion of IL2 mRNA] (PMID 11592964)

Compound: Pyrazoles (MeSH D011720)
